Organism: Neogale vison
Source: CORUM 5.0

Subunits:
SMAD2
SMUF2

Complex: Ubiquitin E3 ligase (SMURF2, SMAD2), TGF(beta)-dependent